Pathway: methylglyoxal degradation
Organism: Pseudomonas aeruginosa (strain LESB58)

Class: Secondary metabolite metabolism

Sub-pathway: (R)-lactate from methylglyoxal
Step 2 of 2: Hydroxyacylglutathione hydrolase, gene gloB (PLES_35141), UniProt B7VB64, EC 3.1.2.6
  an S-(2-hydroxyacyl)glutathione + H2O = a 2-hydroxy carboxylate + glutathione + H(+) [RHEA:21864]
  Cofactors: Zn(2+)
  Function: Thiolesterase that catalyzes the hydrolysis of S-D-lactoyl-glutathione to form glutathione and D-lactic acid.
  Evidence for the pathway: by sequence model
